Organism: Salmonella agona (strain SL483)

Member: Ethanolamine ammonia-lyase small subunit, gene eutC (SeAg_B2602), UniProt B5F0I6, EC 4.3.1.7
  ethanolamine = acetaldehyde + NH4(+) [RHEA:15313]
  Cofactors: adenosylcob(III)alamin
  Location: Bacterial microcompartment
  Evidence for the pathway: by sequence model

Pathway: ethanolamine degradation (amine and polyamine degradation) in Salmonella agona (strain SL483).
